Regulon: HisR regulon
Organism: Clostridiales bacterium 1_7_47_FAA
Source: RegPrecise 3
Regulator type: Transcription factor
Regulation mode: repressor
Size: 10 genes in 3 operons
Method: comparative genomics reconstruction; positions are relative to the first gene's start codon
Biological process: Histidine biosynthesis
Effector: Histidine
Regulator family: TrpR
Regulator locus tag: Cbac1_010100017829
Regulog: HisR - Clostridia-3

Regulated operons:
Operon hisR
  Site: AACTTTAATATGTTAAAATG at -167 (score 5.5)
  hisR (Cbac1_010100017829): Predicted histidine repressor, TrpR family
Operon hisZ-hisG-hisD-hisB-Cbac1_010100026824-hisA
  Site: CACTTTACTACGAAAAAGTG at -65 (score 5.1)
  hisZ (Cbac1_010100026804): ATP phosphoribosyltransferase regulatory subunit (EC 2.4.2.17)
  hisG (Cbac1_010100026809): ATP phosphoribosyltransferase catalytic subunit (EC 2.4.2.17)
  hisD (Cbac1_010100026814): Histidinol dehydrogenase (EC 1.1.1.23)
  hisB (Cbac1_010100026819): Imidazoleglycerol-phosphate dehydratase (EC 4.2.1.19)
  Cbac1_010100026824: hypothetical protein
  hisA (Cbac1_010100026829): Phosphoribosylformimino-5-aminoimidazole carboxamide ribotide isomerase (EC 5.3.1.16)
Operon hisX-hisY-hisZ
  Site: CACTTTAGTGTGCTAATATG at -59 (score 5.6)
  hisX (Cbac1_010100022442): Histidine ABC transporter, histidine-binding protein (TC 3.A.1)
  hisY (Cbac1_010100022447): Histidine ABC transporter, permease protein
  hisZ (Cbac1_010100022452): Histidine ABC transporter, ATP-binding protein
